Lta4h (MGI:MGI:96836)
GO-CAM causal activity model. Organism: Mus musculus.

Annotated activities:
- Lta4h has protein binding; input Rabl2; occurs in testis [PMID 23055941]